Summary of the main mechanisms involved in the neuroprotective activity of isothiocyanates (ITCs)
Isothiocyanates Are Promising Compounds against Oxidative Stress, Neuroinflammation and Cell Death that May Benefit Neurodegeneration in Parkinson’s Disease. Giulia Sita, et al. Int J Mol Sci. 2016 Sep;17(9):1454. PMC5037733, F1

Summary of the main mechanisms involved in the neuroprotective activity of isothiocyanates (ITCs). ITCs are known not only to be potent NrF2 activators and to exhibit antioxidant effects via the upregulation of ARE-driven genes, but also to decrease the inflammatory response through the NFκB pathway. Red arrows: blocked pathways; green arrows: enhanced pathways; black arrows: normal pathway of NFκB.

Automatic matches of the figure's words to Mus musculus gene names (unchecked): Keap1, Maf, 106821731
